monuron
Rattus norvegicus, Comparative Toxicogenomics Database, MeSH C100088

Monuron results in increased expression of mRNA:
- Aldh1a1, Mir182, Mir34a, Mir96, Txnl4b (PMID 22584684)

Monuron results in decreased expression of mRNA:
- C6, Mir193a (PMID 22584684)

Monuron results in increased phosphorylation of protein:
- H2ax (PMID 38301995)

Effects on cell and tissue processes:
- monuron results in increased positive regulation of cell population proliferation, in Kidney, Kidney Medulla (PMID 38301995)
